PCNA-Dependent Cleavage and Degradation of SDE2 Regulates Response to Replication Stress
PCNA-Dependent Cleavage and Degradation of SDE2 Regulates Response to Replication Stress. Ukhyun Jo, et al. PLoS Genet. 2016 Dec;12(12):e1006465. PMC5131917, F8

(A) Targeting of SDE2 to PCNA-associated replication forks via the N-terminal UBL containing a PIP box leads to the cleavage of SDE2 at the diglycine motif. DUB activity is required for its cleavage. (B) The cleaved C-terminal SDE2 functions as a negative regulator of damage-inducible RAD18-dependent PCNA monoubiquitination. The SDE2 domain is required for this process. (C) Degradation of the cleaved N-terminal and C-terminal SDE2 products by CRL4CDT2 allows timely S phase progression and promotes replication stress response, at least partly through PCNA-Ub-dependent lesion bypass, to ensure genome stability. Deregulation of SDE2 levels, either by knockdown or by defective proteolysis, disrupts this genome maintenance pathway.

Candidate Homo sapiens genes, from OCR of the figure and alias matching: SDE2, RAD18, PCNA
Candidate Mus musculus genes, from OCR of the figure and alias matching: Sde2, Rad18, Pcna
